pax2b (ZFIN:ZDB-GENE-001030-4)
GO-CAM causal activity model. Organism: Danio rerio.

Annotated activities:
- pax2b acts causally upstream of or within peripheral nervous system development [PMID 21215261]